Cellular functions of mitochondria-derived transcripts
Mitochondrial Gene Expression and Beyond—Novel Aspects of Cellular Physiology. Anna V. Kotrys, et al. Cells. 2020 Jan;9(1):17. PMC7017415, Figure 2

Cellular functions of mitochondria-derived transcripts. MtDNA may be a source and a target for non-coding RNA. Question mark indicates that the process or mechanism is currently undefined. Nucleus-encoded miRNAs (mitomiRs) are suggested to enter mitochondria and regulate mtDNA expression, nevertheless their exact import pathway is currently unexplained. Transcription of mtDNA may result in formation of small non-coding RNAs (mitosRNAs) which may interplay with mt-mRNAs stability. Mechanism of action of mitochondrial small non-coding RNAs is currently undefined. Long non-coding RNAs (mt-lncRNAs) may arise from mtDNA transcription and may regulate stability and transcription of mt-mRNAs or may serve as baits for mitochondrial RNA-binding proteins (mtRBPs). Convergent transcription of mtDNA may result in formation of double-stranded RNA (mt-dsRNA). Under normal conditions, L-strand derived transcripts are swiftly degraded which prevents formation of mt-dsRNAs. Dysfunction of PNPase causes accumulation of mt-dsRNA and its release into cytoplasm. Once released into the cytoplasm, mt-dsRNAs can induce type I interferon response via activation of MDA5 receptors.

Candidate Homo sapiens genes, from OCR of the figure and alias matching: IFNA1, IFNA2, IFNA4, IFNA5, IFNA7, IFNA8, IFNA17, IFNB1, IFNA6, IFNA10, IFNA13, IFNA14, IFNA16, IFNA21, IFNW1, IFNK, IFIH1, PNPT1, SMN1
